Axon death signalling across species
Axon death signalling in Wallerian degeneration among species and in disease. Arnau Llobet Rosell, et al. Open Biol. 2019 Aug;9(8):190118. PMC6731592, F3

Axon death signalling across species. (a) In mouse axons, axonal survival is ensured by above-threshold levels of Nmnat2. Nmnat2 is constantly replenished by axonal transport, while the atypical ubiquitin ligase complex and the MAPK pathway rapidly degrade soluble and vesicle-bound Nmnat2, respectively. Nmnat2 keeps NMN levels low, and NAD+ levels constant. Nmnat2 also blocks Sarm1 through an unknown mechanism. Upon axotomy, Nmnat2 drops below threshold levels, which induces axon death. NMN levels rise, and NAD+ levels are rapidly depleted by the NADase activity of Sarm1. (b) Axon death signalling in flies. See text for details. (c) Axon death signalling in fish. The genetic interactions of Ca2+, Nmnat2 and Sarm1 remain to be determined. See text for details.

Automatic matches of the figure's words to Homo sapiens gene names (unchecked): MAPK10, MAP3K13, MAP3K4, MAP2K4, MAPK8, SARM1, NMNAT2, MAP3K12, MAP2K7, MAPK9, MT-ND4, FBXO45, MAP3K10
